Organism: Paraburkholderia phymatum (strain DSM 17167 / CIP 108236 / LMG 21445 / STM815) (Burkholderia phymatum)

Sub-pathway: CO(2) and NH(3) from urea (urease route)
Step 1 of 1: Urease subunit gamma, gene ureA (Bphy_2258), UniProt B2JF65, EC 3.5.1.5
  urea + 2 H2O + H(+) = hydrogencarbonate + 2 NH4(+) [RHEA:20557]
  Location: Cytoplasm
  Evidence for the pathway: by sequence model
Step 1 of 1: Urease subunit beta, gene ureB (Bphy_2259), UniProt B2JF66, EC 3.5.1.5
  urea + 2 H2O + H(+) = hydrogencarbonate + 2 NH4(+) [RHEA:20557]
  Location: Cytoplasm
  Evidence for the pathway: by sequence model

Pathway: urea degradation (nitrogen metabolism) in Paraburkholderia phymatum (strain DSM 17167 / CIP 108236 / LMG 21445 / STM815) (Burkholderia phymatum).
